# beta-Sitosterol
KEGG compound C01753
Also called: Sitosterol

Properties
- Formula: C29H50O
- Exact mass: 414.3862
- Mol weight: 414.71

Reactions
- Isofucosterol + NADPH + H+ <=> beta-Sitosterol + NADP+ (R07488, EC 1.3.1.-)
- beta-Sitosterol + NADPH + H+ + Oxygen <=> Stigmasterol + NADP+ + 2 H2O (R07489, EC 1.14.19.41)

Pathways
- Steroid biosynthesis (map00100)
- Biosynthesis of plant secondary metabolites (map01060)
- Biosynthesis of terpenoids and steroids (map01062)
- Metabolic pathways (map01100)
- Biosynthesis of secondary metabolites (map01110)

Modules
- Phytosterol biosynthesis, squalene 2,3-epoxide => campesterol/sitosterol (M00917)

Classification
- Lipids > ST  Sterol lipids > ST01 Sterols > ST0104 Stigmasterols and C24-ethyl derivatives
- Phytochemical compounds > Terpenoids > Steroids > Stigmastane

Comment
- Same as: D08518

Cross-references
- CAS: 83-46-5
- PubChem: 4886
- ChEBI: 27693
- LIPIDMAPS: LMST01040129
- KNApSAcK: C00003672 C00023770
- J-GLOBAL: J4.633G
